Organism: Mus musculus (Mouse)

Sub-pathway: isopentenyl diphosphate from (R)-mevalonate
Step 1 of 3: Mevalonate kinase, gene Mvk, UniProt Q9R008, EC 2.7.1.36
  (R)-mevalonate + ATP = (R)-5-phosphomevalonate + ADP + H(+) [RHEA:17065]
  Cofactors: Mg(2+)
  Regulation: Farnesyl pyrophosphate and geranyl pyrophosphate inhibit mevalonate kinase activity by binding competitively at the ATP-binding sites.
  Location: Cytoplasm. Peroxisome
  Function: Catalyzes the phosphorylation of mevalonate to mevalonate 5-phosphate, a key step in isoprenoid and cholesterol biosynthesis.
Step 2 of 3: Phosphomevalonate kinase, gene Pmvk, UniProt Q9D1G2, EC 2.7.4.2
  (R)-5-phosphomevalonate + ATP <=> (R)-5-diphosphomevalonate + ADP [RHEA:16341]
  Location: Cytoplasm, cytosol
  Function: Catalyzes the reversible ATP-dependent phosphorylation of mevalonate 5-phosphate to produce mevalonate diphosphate and ADP, a key step in the mevalonic acid mediated biosynthesis of isopentenyl diphosphate and other polyisoprenoid metabolites.
  Evidence for the pathway: curator inference

Pathway: isopentenyl diphosphate biosynthesis via mevalonate pathway (isoprenoid biosynthesis) in Mus musculus (Mouse).
